hypothetical protein (wspD, PA3705)

Organism: Pseudomonas aeruginosa PAO1
Location: Cytoplasmic
General function: signal transduction, chemotaxis
Specific function: signal transducer activity

Gene Ontology
Component: intracellular
Function: signal transducer activity
Process: signal transduction; chemotaxis